SEMG2 (Homo sapiens): relations recorded in Comparative Toxicogenomics Database
Gene-to-gene relations here were derived automatically, often by joining two papers through a shared chemical. They need not mean that one gene acts on the other.

SEMG2 has its state changed by CA1 [PMID 17253189, 23720494]; EGF [PMID 1502195, 17253189]; HSPA1B [PMID 16513158, 17253189]; IFNA1 [PMID 16005709, 17253189]; IFNA13 [PMID 16005709, 17253189]; IFNG [PMID 17253189, 19306086]; IL1A [PMID 1502195, 9278552, 17253189]; IL1B [PMID 1502195, 17253189]; IL6 [PMID 16513158, 17253189, 20471814, 21333594]; LEP [PMID 10965932, 17253189]; MCOLN1 [PMID 17253189, 20864526]; MIR182 [PMID 17253189, 22045813]; MIR183 [PMID 17253189, 22045813]; MIR96 [PMID 17253189, 22045813]; NBDY [PMID 17253189, 23720494]; NGB [PMID 17253189, 19154338]; PPCDC [PMID 17253189, 23720494]; PSEN1 [PMID 17253189, 21239495]; SLC11A2 [PMID 17253189, 19306086]; SLC30A1 [PMID 17253189, 18615482]; SLC30A2 [PMID 17065149, 17126599, 17253189, 17349999, 19494234, 19496757]; SLC30A3 [PMID 17253189, 17349999]; SLC30A5 [PMID 17234632, 17253189]; SLC30A8 [PMID 16984975, 17253189]; SLC39A1 [PMID 11301334, 12888280, 14525987, 15322118, 17126599, 17253189 and 1 more].
SEMG2 has its state changed by SLC39A4 [PMID 12801924, 14709598, 15322118, 17126599, 17202136, 17253189]; SLC39A6 [PMID 12839489, 17126599, 17253189, 18272141]; SLC39A8 [PMID 17253189, 18390834]; TNF [PMID 7532385, 16513158, 17253189, 19306086]; TRPM7 [PMID 17253189, 30770447]; TRPV5 [PMID 17253189, 23968883]; TRPV6 [PMID 17253189, 21146870].
SEMG2 is affected by 2,3,7,8-tetrachlorodibenzodioxine [PMID 21296121]; Zinc deficiency [PMID 17253189]; benzo[a]pyrene [PMID 27901495]; dextran sulfate [PMID 17253189].
SEMG2 is in a complex with KLK3; SERPINA5.